# ERO1A
Type: protein
Organism: Homo sapiens
Identifier: Q96HE7
Protein name: ERO1-like protein alpha

Curated causal relations that act on it:
- FAM20C (Extracellular serine/threonine protein kinase FAM20C) up-regulates the activity of ERO1A by phosphorylation at Ser145 (GAVDESLsEETQKAV).
  Evidence (PMID 29858230; Homo sapiens, HeLa cell): We further show that ER oxidoreductin 1α (Ero1α), the pivotal sulfhydryl oxidase that catalyzes disulfide formation in the ER, is phosphorylated by Fam20C in the Golgi apparatus and retrograde-transported to the ER mediated by ERp44. The phosphorylation of Ser145 greatly enhances Ero1α oxidase activity and is critical for maintaining ER redox homeostasis and promoting oxidative protein folding.
- FBXO6 (F-box only protein 6) destabilizes ERO1A by binding.
  Evidence (PMID 27855403; Homo sapiens, HEK-293 cell): Ero1L is a ubiquitination substrate of FBXO6. FBXO6 mediates the degradation of Ero1L through a ubiquitylation-dependent pathway. Overexpression of FBXO6 increased the polyubiquitination and decreased the stability of Ero1L, whereas inhibition of FBXO6 prolonged the half-life of Ero1L. FBXO6 is the substrate recognition component of a Skp1-Cullin1-F-box protein (SCF) ubiquitin E3 ligase complex
- Cullin 1-RBX1-Skp1 (complex: RBX1, SKP1, CUL1) destabilizes ERO1A by polyubiquitination.
  Evidence (PMID 27855403; Homo sapiens, HEK-293 cell): Ero1L is a ubiquitination substrate of FBXO6. FBXO6 mediates the degradation of Ero1L through a ubiquitylation-dependent pathway. Overexpression of FBXO6 increased the polyubiquitination and decreased the stability of Ero1L, whereas inhibition of FBXO6 prolonged the half-life of Ero1L. FBXO6 is the substrate recognition component of a Skp1-Cullin1-F-box protein (SCF) ubiquitin E3 ligase complex